A lipid-related gene of Drosophila melanogaster (LIPID MAPS Proteome Database).

Similarity: Contains protein kinase domain.
GO function: AMP-activated protein kinase activity (IMP); ATP binding (IEA); G-protein coupled receptor kinase activity (ISS); protein serine/threonine kinase activity (NAS)
GO process: axon guidance (IGI); behavioral response to starvation (IMP); cellular response to starvation (IMP); dendrite morphogenesis (IMP); establishment or maintenance of epithelial cell apical/basal polarity (IMP); lipid metabolic process (IMP); mitotic cell cycle (IMP); negative regulation of cell size (IMP); phagocytosis (IMP); phototaxis (IGI); protein phosphorylation (IMP); regulation of cell growth (IMP); regulation of digestive system process (IMP); sequestering of triglyceride (IMP); signal transduction (ISS)
GO component: AMP-activated protein kinase complex (IC); cytoplasm (IDA); nucleus (IDA)
Domains: KA1 domain/Ssp2 C-terminal domain; PRKAA2; Protein kinase domain; Protein kinase, ATP binding site; Protein kinase-like domain; Serine/threonine-protein kinase, active site; Serine/threonine/dual specificity protein kinase, catalytic domain

Together, these records describe AMPKalpha, AMP-activated protein kinase alpha subunit (Drosophila melanogaster).